MNXR205121: reaction in the MetaNetX namespace

Reaction: (4Z,7Z,10Z,13Z,16Z)-docosapentaenoyl-CoA + sn-glycerol 3-phosphate = 1-Acylglycerol-3P-4,7,10,13,16-Docosa + CoA
Mass and charge balanced.
Compounds:
- (4Z,7Z,10Z,13Z,16Z)-docosapentaenoyl-CoA (MNXM1106061; chebi:76368), C43H64N7O17P3S, charge -4, SMILES CCCCC/C=C\C/C=C\C/C=C\C/C=C\C/C=C\CCC(=O)SCCNC(=O)CCNC(=O)[C@H](O)C(C)(C)COP(=O)([O-])OP(=O)([O-])OC[C@H]1O[C@@H](N2C=NC3=C2N=CN=C3N)[C@H](O)[C@@H]1OP(=O)([O-])[O-]
- sn-glycerol 3-phosphate (MNXM66; chebi:57597), C3H7O6P, charge -2, SMILES O=P([O-])([O-])OC[C@H](O)CO
- 1-Acylglycerol-3P-4,7,10,13,16-Docosa (MNXM1560494; vmhM:M00451), C25H39O7P, charge -2, SMILES CCCCCC=CCC=CCC=CCC=CCC=CCCC(=O)OC[C@H](O)COP(=O)([O-])[O-]
- CoA (MNXM727276; chebi:57287), C21H32N7O16P3S, charge -4, SMILES CC(C)(COP(=O)([O-])OP(=O)([O-])OC[C@H]1O[C@@H](N2C=NC3=C2N=CN=C3N)[C@H](O)[C@@H]1OP(=O)([O-])[O-])[C@@H](O)C(=O)NCCC(=O)NCCS

The same reaction in each source database:
- VMH HMR_0541: docosa-4,7,10,13,16-pentaenoyl coenzyme A + Glycerol 3-phosphate => Coenzyme A + 1-Acylglycerol-3P-4,7,10,13,16-Docosa
